Mtus1 (MGI:MGI:2142572)
Organism: Mus musculus
Type: Gene Ontology causal activity model

Annotated activities:
- Mtus1 acts causally upstream of or within regulation of macrophage chemotaxis [direct assay: PMID 23565185]
Other statements:
- Mtus1 (located in cytoplasm) [direct assay: PMID 22200760]